A KEGG ortholog group

## Pathways
* Peroxisome - yeast (map04149)
* Diabetic cardiomyopathy (map05415)

## Functional classification
* KEGG Orthology (KO) > Brite Hierarchies > Protein families: genetic information processing > Mitochondrial biogenesis
* KEGG Orthology (KO) > Brite Hierarchies > Protein families: signaling and cellular processes > Transporters
* Mitochondrial biogenesis > Mitochondrial protein import machinery > Inner mambrane > Other inner membrane factors
* Transporters > Solute carrier family (SLC) > SLC54: Mitochondrial pyruvate carrier

This ortholog is mitochondrial pyruvate carrier 2.
KEGG ortholog K22139
Symbol: MPC2

## Genes in model organisms
* Homo sapiens (human): MPC2
* Mus musculus (house mouse): Mpc2
* Drosophila melanogaster (fruit fly): CG32832, CG9396, CG9399
* Caenorhabditis elegans (nematode): mpc-2
* Saccharomyces cerevisiae (budding yeast): MPC3, MPC2
* Arabidopsis thaliana (thale cress): AT4G05590, AT4G14695, AT4G22310
* Rattus norvegicus (rat): Mpc2
* Danio rerio (zebrafish): mpc2b, mpc2a
* Schizosaccharomyces pombe (fission yeast): mpc2
* Oryza sativa japonica (Japanese rice): 4343123, 4343558, 4345333

## Cross-references
* GO: 0050833
* TC: 2.A.105.1

## References
* Bricker DK et al. A mitochondrial pyruvate carrier required for pyruvate uptake in yeast, Drosophila, and humans. Science 337:96-100 (2012) doi:10.1126/science.1218099
